Compound: Eudistomin C
KEGG compound C17167

Properties:
- Formula: C14H16BrN3O2S
- Exact mass: 369.0147
- Mol weight: 370.2647

Cross-references:
- CAS: 88704-50-1
- PubChem: 96023608
- ChEBI: 80955
- NIKKAJI: J358.742H
